NUSAP1: innate immunity interactions
Curated in InnateDB. Organism: Homo sapiens.

APP physically associates with NUSAP1 (physical association). protein array, PMID 21832049